# SelB-L-selenocysteinyl-tRNAsec regulon

Organism: Escherichia coli K-12 MG1655
Source: RegulonDB 14.5
Regulator type: regulator
Targets: 2 genes (0 activated, 2 repressed, 0 both)
Sequences: binding site in capitals, flanks in lower case

Regulated transcription units and genes:
- selAB: selA, selenocysteine synthase; selB, selenocysteyl-tRNA-specific translation elongation factor
    repressor, site gtggttatgtTAAACGCCCTTCTCCGTGTGAGAGGGCCTTGAtcagccaggt at -31.5 from the first gene; confirmed evidence (binding of purified proteins; site mutation). PMID 12486013
